FAM124B: innate immunity interactions
Curated in InnateDB. Organism: Homo sapiens.

AES interacts with FAM124B (physical association). two hybrid, PMID 25416956